A biochemical reaction

## Equation
trans,trans-Farnesyl diphosphate <=> Vetispiradiene + Diphosphate

## Compounds
* Diphosphate (C00013, H4P2O7)
* trans,trans-Farnesyl diphosphate (C00448, C15H28O7P2)
* Vetispiradiene (C12142, C15H24)

## Substrate-product pairs
* trans,trans-Farnesyl diphosphate / Vetispiradiene (RC01547)

## Pathways
* Sesquiterpenoid and triterpenoid biosynthesis (map00909)
* Biosynthesis of secondary metabolites (map01110)

This reaction is trans,trans-farnesyl-diphosphate diphosphate-lyase (cyclizing, vetispiradiene-forming).
KEGG reaction R06523

## Enzymes
* vetispiradiene synthase (EC 4.2.3.21)

## Orthologs
* vetispiradiene synthase (HVS, K14182)

## Cross-references
* RHEA: 10343
